MECP2 duplication syndrome
KEGG disease H03131
Also called: X-linked syndromic intellectual developmental disorder, Lubs-type (MRXSL)
Category: Chromosomal abnormality

MECP2 duplication syndrome, also known as X-linked Lubs-type syndromic intellectual developmental disorder, is a rare neurodevelopmental disorder caused by a duplication of the MECP2 gene. The key features include intellectual disability, developmental delay, hypotonia, seizures, recurrent respiratory infections, gastrointestinal problems, behavioral features of autism, and dysmorphic features. MECP2 encodes methyl-CpG-binding protein 2 on chromosome Xq28. MeCP2 is a ubiquitous protein, but it is most highly expressed within postnatal neurons in the brain. It is known that loss-of-function mutations in MECP2 lead to Rett syndrome.

Genes:
MECP2 (methyl-CpG binding protein 2)

Classification:
Human diseases in ICD-11 classification > 20 Developmental anomalies > Chromosomal anomalies, excluding gene mutations > Sex chromosome anomalies > LD51  Structural anomalies of chromosome X, excluding Turner syndrome

Cross-references:
ICD-11: LD51
MeSH: C537723
OMIM: 300260

References:
Belligni EF et al. MECP2 duplication in a patient with congenital central hypoventilation. Am J Med Genet A 152A:1591-3 (2010) doi:10.1002/ajmg.a.33311
Friez MJ et al. Recurrent infections, hypotonia, and mental retardation caused by duplication of MECP2 and adjacent region in Xq28. Pediatrics 118:e1687-95 (2006) doi:10.1542/peds.2006-0395
Ta D et al. A brief history of MECP2 duplication syndrome: 20-years of clinical understanding. Orphanet J Rare Dis 17:131 (2022) doi:10.1186/s13023-022-02278-w
